Pathway: L-tryptophan biosynthesis
Organism: Gloeobacter violaceus (strain ATCC 29082 / PCC 7421)

Class: Amino-acid biosynthesis

Sub-pathway: L-tryptophan from chorismate
Step 2 of 5: Anthranilate phosphoribosyltransferase, gene trpD (gll2795), UniProt Q7NGU2, EC 2.4.2.18
  N-(5-phospho-beta-D-ribosyl)anthranilate + diphosphate = 5-phospho-alpha-D-ribose 1-diphosphate + anthranilate [RHEA:11768]
  Cofactors: Mg(2+)
  Evidence for the pathway: by sequence model
Step 3 of 5: N-(5'-phosphoribosyl)anthranilate isomerase, gene trpF (gll0754), UniProt Q7NML1, EC 5.3.1.24
  N-(5-phospho-beta-D-ribosyl)anthranilate = 1-(2-carboxyphenylamino)-1-deoxy-D-ribulose 5-phosphate [RHEA:21540]
  Evidence for the pathway: by sequence model
Step 4 of 5: Indole-3-glycerol phosphate synthase, gene trpC (gll2556), UniProt Q7NHI0, EC 4.1.1.48
  1-(2-carboxyphenylamino)-1-deoxy-D-ribulose 5-phosphate + H(+) = (1S,2R)-1-C-(indol-3-yl)glycerol 3-phosphate + CO2 + H2O [RHEA:23476]
  Evidence for the pathway: by sequence model
Step 5 of 5: Tryptophan synthase alpha chain, gene trpA (gll2612), UniProt Q7NHC5, EC 4.2.1.20
  (1S,2R)-1-C-(indol-3-yl)glycerol 3-phosphate + L-serine = D-glyceraldehyde 3-phosphate + L-tryptophan + H2O [RHEA:10532]
  Evidence for the pathway: by sequence model
Step 5 of 5: Tryptophan synthase beta chain, gene trpB (glr2758), UniProt Q7NGX9, EC 4.2.1.20
  (1S,2R)-1-C-(indol-3-yl)glycerol 3-phosphate + L-serine = D-glyceraldehyde 3-phosphate + L-tryptophan + H2O [RHEA:10532]
  Cofactors: pyridoxal 5'-phosphate
  Function: The beta subunit is responsible for the synthesis of L-tryptophan from indole and L-serine.
  Evidence for the pathway: by sequence model
